MNXR122657: reaction in the MetaNetX namespace

Reaction: 2 H(+) + oxalate + NADP(+) + 2 chloride = dichloroacetate + O2 + NADPH
Mass and charge balanced.
Compounds:
- H(+) (MNXM1; mnx:PROTON), H, charge 1, SMILES [H+]
- oxalate (MNXM291; chebi:30623), C2O4, charge -2, SMILES O=C([O-])C(=O)[O-]
- NADP(+) (MNXM5; chebi:58349), C21H25N7O17P3, charge -3, SMILES NC(=O)C1=CC=C[N+]([C@@H]2O[C@H](COP(=O)([O-])OP(=O)([O-])OC[C@H]3O[C@@H](N4C=NC5=C4N=CN=C5N)[C@H](OP(=O)([O-])[O-])[C@@H]3O)[C@@H](O)[C@H]2O)=C1
- chloride (MNXM735978; chebi:17996), Cl, charge -1, SMILES [Cl-]
- dichloroacetate (MNXM5126; chebi:28240), C2HCl2O2, charge -1, SMILES O=C([O-])C(Cl)Cl
- O2 (MNXM735438; chebi:15379), O2, charge 0, SMILES O=O
- NADPH (MNXM738702; chebi:57783), C21H26N7O17P3, charge -4, SMILES NC(=O)C1=CN([C@@H]2O[C@H](COP(=O)([O-])OP(=O)([O-])OC[C@H]3O[C@@H](N4C=NC5=C4N=CN=C5N)[C@H](OP(=O)([O-])[O-])[C@@H]3O)[C@@H](O)[C@H]2O)C=CC1

The same reaction in each source database:
- MetaCyc RXN-9152: 2,2-dichloroacetate + dioxygen + NADPH => oxalate + 2 chloride + NADP+ + 2 H+
- ModelSEED rxn41313: NADPH + O2 + Dichloroacetate = NADP + 2 H+ + 2 Cl- + Oxalate
